MNXR170593: reaction in the MetaNetX namespace

Reaction: apo-[aequorin] (MNXM1090968) + coelenterazine (MNXM4070) = apo-[aequorin]--coelenterazine (MNXM1090969)
Not balanced or not checked.
Compounds:
- apo-[aequorin] (MNXM1090968; rheaG:14802)
- coelenterazine (MNXM4070; chebi:2311), C26H21N3O3, charge 0, SMILES O=C1C(CC2=CC=C(O)C=C2)=NC2=C(CC3=CC=CC=C3)NC(C3=CC=C(O)C=C3)=CN12
- apo-[aequorin]--coelenterazine (MNXM1090969; rheaG:14803)

The same reaction in each source database:
- Rhea 55876: apo-[aequorin] + coelenterazine = apo-[aequorin]--coelenterazine
